# POLR2A mutation
KEGG variant 5430v1, Homo sapiens
Type: Loss of function
Gene: POLR2A  RNA polymerase II subunit A

## Variations
- mutations; OmimVar: 180660

## Networks
- Nucleotide excision repair (nt06502)

## Diseases
- Neurodevelopmental disorder with hypotonia and variable intellectual and behavioral abnormalities (H02571)

## References
- Haijes HA et al. De Novo Heterozygous POLR2A Variants Cause a Neurodevelopmental Syndrome with Profound Infantile-Onset Hypotonia. Am J Hum Genet 105:283-301 (2019) doi:10.1016/j.ajhg.2019.06.016
- Nakazawa Y et al. Ubiquitination of DNA Damage-Stalled RNAPII Promotes Transcription-Coupled Repair. Cell 180:1228-1244.e24 (2020) doi:10.1016/j.cell.2020.02.010
